Candidate Homo sapiens genes, from OCR of the figure and alias matching: RHOA, ARF6, CDC42, ARF1

Caption: An overview of cellular endocytic mechanisms. The various endocytic uptake mechanisms are presented according to their dependency on either clathrin or dynamin. Most internalized cargo ends up in a common compartment, the early endosome (EE). From EEs, the cargo can either be directly recycled to the plasma membrane or be sorted to the recycling endosome (RE) before returning to the cell surface. Cargo that is not recycled may move down the endo-lysosomal pathway via multivesicular bodies (MVB) for degradation in the lysosome (Lys). Clathrin dep: Clathrin dependent. MP: macropinosome.
Paper: Cell-Penetrating Peptides: Possibilities and Challenges for Drug Delivery in Vitro and in Vivo. Tore Skotland, et al. Molecules. 2015 Jul;20(7):13313-13323. PMC6332435, Figure 1
Pathway figure: An overview of cellular endocytic mechanisms
